Estrogen receptors regulate an inflammatory pathway of dendritic cell differentiation: mechanisms and implications for immunity
Estrogen receptors regulate an inflammatory pathway of dendritic cell differentiation: mechanisms and implications for immunity. Susan Kovats. Horm Behav. ;62(3):254-262. PMC3415586, Fig. 2

ERα signaling, in response to estradiol, estriol and the ERα selective agonist PPT, acts in GM-CSF-stimulated myeloid progenitors to increase transcription of IRF4 and promote DC differentiation. DC that differentiated in the presence of these ER ligands showed an increased response to activating stimuli in that they displayed higher levels of MHC class II and costimulatory molecules, activated T cells and produced greater amounts of inflammatory cytokines. The presence of the ER antagonist ICI 182,780 or the SERM tamoxifen and raloxifene inhibited DC differentiation and led to a DC population that was hyporesponsive to activating stimuli.

Text mining of the figure suggests these Homo sapiens genes: CD86, CD40, IRF4
